SMN2 (survival of motor neuron 2, centromeric)
Signalling relations curated in SPIKE. Organism: Homo sapiens.

Interacts with: PELP1 [PMID 19928837]; GDF9 (Y2H) [PMID 16169070]; GSK3B (IP) [PMID 17353931]; HABP4 [PMID 19523114]; LRIF1 (Y2H) [PMID 16169070]; TIAL1 [PMID 15304326]; BAG6 (Y2H) [PMID 16169070]; NTAQ1 (Y2H) [PMID 16189514]; UNC119 (Y2H) [PMID 16169070]; FBL (Y2H) [PMID 8670859]; GAR1 [PMID 11509230]; SNRPA [PMID 9323129]; SNRPB [PMID 9323129]; SNRPG [PMID 9323129]; SNRPE [PMID 9323129]; SMN2 (Y2H) [PMID 8670859, 16189514]; SMN2 (Y2H) [PMID 8670859, 16189514]; OSTF1 (Y2H) [PMID 11551898]; SNORD12C (IP) [PMID 10369867]; GEMIN2 (Y2H) [PMID 9323129]; LENG8 (Y2H) [PMID 16189514]; PRKRA (Y2H) [PMID 18624398]; COPS6 (Y2H) [PMID 16169070]; HNRNPU (Y2H) [PMID 8670859]